AFF2: innate immunity interactions
Curated in InnateDB. Organism: Homo sapiens.

- PLCG1 interacts with AFF2 (physical association). peptide array, PMID 17474147